Ortholog: PDZ and LIM domain protein 1/2/3/4
KEGG ortholog K23353
Symbol: PDLIM1_2_3_4

## Pathways
- Cytoskeleton in muscle cells (map04820)

## Diseases
- Osteoporosis (H01593)

## Functional classification
- KEGG Orthology (KO) > Brite Hierarchies > Protein families: signaling and cellular processes > Domain-containing proteins not elsewhere classified
- Domain-containing proteins not elsewhere classified > LIM domain-containing proteins > PDZ-LIM family proteins

## Genes in model organisms
- Homo sapiens (human): PDLIM3, PDLIM2, PDLIM4, PDLIM1
- Mus musculus (house mouse): Pdlim2, Pdlim4, Pdlim3, Pdlim1
- Rattus norvegicus (rat): Pdlim3, Pdlim4, Pdlim2, Pdlim1
- Danio rerio (zebrafish): pdlim1, pdlim3a, pdlim2, pdlim3b, pdlim4

## References
- Bashirova AA et al. The human RIL gene: mapping to human chromosome 5q31.1, genomic organization and alternative transcripts. Gene 210:239-45 (1998) PMID:9573374
- Xia H et al. Actinin-associated LIM protein: identification of a domain interaction between PDZ and spectrin-like repeat motifs. J Cell Biol 139:507-15 (1997) PMID:9334352
- Loughran G et al. Mystique is a new insulin-like growth factor-I-regulated PDZ-LIM domain protein that promotes cell attachment and migration and suppresses Anchorage-independent  growth. Mol Biol Cell 16:1811-22 (2005) doi:10.1091/mbc.e04-12-1052
- Bauer K et al. Human CLP36, a PDZ-domain and LIM-domain protein, binds to alpha-actinin-1 and associates with actin filaments and stress fibers in activated platelets and endothelial cells. Blood 96:4236-45 (2000)
